Organism: Camellia taliensis (Wild tea) (Thea taliensis)

Member: Caffeine synthase 1, gene TCS1D, UniProt A0A0S2PMA8, EC 2.1.1.160
  theobromine + S-adenosyl-L-methionine => caffeine + S-adenosyl-L-homocysteine + H(+) [RHEA:20944] PMID:26773541
  7-methylxanthine + S-adenosyl-L-methionine => theobromine + S-adenosyl-L-homocysteine + H(+) [RHEA:24604] PMID:26773541
  Cofactors: Mg(2+)
  Function: Involved in the biosynthesis of caffeine (PubMed:26773541). Catalyzes the conversion of 7-methylxanthine (7mX) to theobromine and of theobromine to caffeine (PubMed:26773541).
  Evidence for the pathway: by similarity

Pathway: Alkaloid biosynthesis in Camellia taliensis (Wild tea) (Thea taliensis).
